MNXR137120: Chondroitin transport via proton symport

Reaction: PMF [side 1] + Chondroitin [side 1] = PMF [side 2] + Chondroitin [side 2]
Mass and charge balanced. Transport between compartments.

The same reaction in each source database:
- ModelSEED rxn12611 (Chondroitin transport via proton symport): H+ [outside] + Chondroitin [outside] = H+ [inside] + Chondroitin [inside]
